# Putative sialic acid transporter (nanT, Z4582, UniProt Q8X9G8)

Organism: Escherichia coli K-12 MG1655
Location: Cell inner membrane; Multi-pass membrane protein
General function: Involved in transmembrane transport
Specific function: May be a sugar-cation symporter involved in sialic acid uptake